# Putative Phage Spanin 15 (Spanin15) Family (TC 1.M.15)

Transporter Classification Database family. Class 1: Channels/Pores; subclass 1.M: .

Putative Phage Spanin 15 (PPS15) Family

The founding member of this family is of 135 aas with 1 N-terminal TMS and is from Shewanella baltica (strain OS195)